# UME6 regulon (part 3 of 7)

Organism: Saccharomyces cerevisiae S288c
Source: YEASTRACT+
Targets: 6067 genes: 421 with DNA binding evidence, 6057 with expression evidence, 411 with both
Sign: positive means that the factor raises the gene's expression

APC1, PSD1, YGP1, YCK2, INN1, RPC31, CYB5, LEU4, MIC27, RAS2, RPS7B, SNN1, IMP4, TOM7, SUN4, MTQ1, COX5A, COG5, SFB2, YNL046W, PYP1, HRB1, YNR021W, CPR8, ABZ1,
DBP6, ZRG17, COQ2, PET494, LYS9, POP2, HOL1, BIO5, DSE4, GRE2, SPT20, CTR9, PPM2, BSC6, MED7, WRS1, COQ3, HMI1, YPQ1, ATP19, INP54, MET22, APM4, GPM3, SPE2,
NGL1, YOL029C, YAP7, TAT2, CSI2, PFA4, RRP6, CYC2, TOM6, RSB1, ETT1, SLD7, YNG1, CYT1, TGL5, CMR2, RKI1, NUP1, LEU9, INP53, CAT5, ORT1, MDM32, RPB2, SME1,
SEY1, GLN4, SER1, TUF1, MRM1, HIS3, NOC2, NPT1, SRL1, GCD1, HRK1, PAC1, YPK9, BUD7, RRG7, PRO2, ALA1, RPA190, YOR342C, REV1, PUT4, CIR2, PRT1, SCP1, MRS6,
NUD1, AMF1, FRE3, YPL277C, SAM4, KAR9, APM1, BBP1, HUT1, SUI3, FLC1, CBP3, PUS1, ETL1, APL5, SET6, CDC60, POC4, ODC1, RDS2, IDI1, SYH1, MSD1, FMP30, PNG1,
YDC1, RPS9A, ALD6, SSN3, ISM1, SKS1, MET12, CTF19, AEP3, AIM45, MRX21, ATP20, AGC1, YME1, TAH18, DIB1, SNT309, MRI1, CLB2, ANT1, RRP9, TDA6, ORC4, MMS1, BSP1,
ARR2, BDH1, PEX22, BOL3, ERV46, RBG1, FUN12, MAK16, ATS1, FUN30, NTG1, ADE1, YAR064W, IMD1, YBL109W, SEA4, MAP2, ILS1, PRS4, UBP13, SEF1, IAI11, SAS3, HAP3, RFT1,
POP8, UTP20, COQ1, GRX7, MNN2, OLA1, YPK3, REG2, TIP1, PFF1, IST2, TRL1, ARP4, PRY3, ICS3, PSF2, MPM1, BNA3, TIM54, TDH1, AIM22, ECM19, NFT1, YBR221W-A, MCO6,
YLR361C-A, ERI1, YLR466C-B, YMR030W-A, YMR230W-A, YMR247W-A, YOR394C-A, YJL047C-A, SUS1, YHR213W-B

Microarray analysis - WT vs TF Deletion (indirect evidence; Lardenois 2015, PMID 25957495). Strain SK1. Condition: Grown in sporulation medium (SPII for 10 h) under standard conditions. Transcription factor gene deletion. Genes positively regulated (1374):
PHO3, PBY1, VPS15, LYS2, TKL2, CBP6, MRPL36, TPS1, ATG14, OPY1, CCZ1, IRA1, BMT2, MAK5, ADH5, RTC2, ARA1, TBS1, RPB5, ICS2, UBS1, PEX32, SMY2, FZO1, RPS6B,
RPS9B, RPL21A, RIM2, MED8, PGI1, TAF5, KTR4, BEM1, KTR3, AME1, NGR1, SDS24, YBR220C, PCS60, TDP1, VVS1, YBR242W, ENP1, HIS7, ARO4, TRS20, MTC4, YPT10, TSC10, BIT2,
EFM2, UBX7, CHK1, PPS1, HAB1, APE3, CTP1, MAL32, KRR1, PEX34, SPB1, KTA1, GLK1, SRO9, GFD2, MXR2, STE50, RRP7, HIS4, RNQ1, GBP2, SGF29, ILV6, STP22, RER1,
YCP4, SRD1, SYP1, RPS14A, SNT1, PER1, RRT12, BUD23, ARE1, ACL1, RSC6, PWP2, RSA4, SOL2, PAT1, SRB8, TUP1, ABP1, KIN82, MSH3, YCR099C, EMA35, LRG1, YPD1, SSB1,
HO, HBT1, FMP45, YDL218W, PRR2, SHR3, NHP2, GLE1, YCX1, RTN2, ACK1, TRM8, RPL35A, MRX19, AIT1, UGX2, SFA1, NRP1, STE7, DMO2, SAS10, NOP14, CRD1, SCM3, RPL35B,
PPH21, SRF1, RPP1B, YDL129W, VCX1, YDL124W, EXP1, NUP84, TRM3, YDL109C, ASM4, YDL086W, NDE2, SUB2, RPS16B, RPL13A, RPP1A, MDH3, RXT3, RPL31A, BRE1, YET3, PEX19, RPS29B, TSR1,
MBP1, LHP1, KNH1, PRP11, DBP10, ARP2, MRX9, DIA3, GPD1, TSC13, NHP10, RMD1, RCR2, RAD57, RPL4B, RPS11A, PST2, LYS14, ARO3, KRS1, NRG1, HEM12, TGL2, MAK21, RPS13,
RTR2, FMP16, TPS2, RAD55, PDC2, STN1, RRP8, TVP23, RRP1, SLU7, RLI1, ARX1, STE5, TMS1, YDR109C, FOB1, VBA4, TRM1, KIN1, INO2, YDR124W, ECM18, ARO1, TAF12, GIR2,
ENT5, CPR1, RPA14, HOM2, SAC3, SSY1, ACL4, SEC1, TRM82, SUP35, HMO1, NGG1, UBC1, RVB1, NUP42, REF2, CBS2, EBS1, UME6, RAD9, CRF1, PCF11, IVY1, LYS4, PRP28,
VHS1, YDR249C, PEX10, CIA1, DPP1, HRQ1, BFR2, PFU1, UTP4, PEX3, UBX5, SWR1, FCF1, YDR341C, CDC40, ESF1, KEI1, DXO1, CTS2, BCS1, ARO10, YRA1, COI1, RPP2B, EFT2,
CIN10, RVS167, SAC7, SXM1, NCB2, UTP5, HPT1, DIT1, RPB7, ADE8, SIZ1, DFM1, RRP17, RPL12B, RAD30, SIP1, TIF35, CYM1, NPL3, THI74, DOT1, RPS17B, UTP6, RPS18A, TSA2,
HEH2, TFB3, SPP41, PKH3, UGO1, RPL27B, SNM1, PEX29, KRE2, VPS72, RIB3, PKH1, PUF6, RPL37B, YDR514C, EMI2, SPS1, AGE1, HSP31, STL1, YDR544C, HAT2, RPL12A, TCA17, GTA1,
ANP1, ECM10, BUD16, YEL023C, URA3, TIM9, PXP1, MMS21, EDC3, VAC8, VAB2, YEA4, WBP1, NOP16, NUG1, GPA2, SMB1, HVG1, YER039C-A, YEN1, MXR1, SAP1, HOM3, RPL34A, FCY21,
THO1, UTP7, GET2, TRP2, SHC1, RPS8B, LSM4, SPR6, SLX8, RPL23B, SCS2, NSA2, SAK1, RPS26B, YER137C, PET122, BEM2, BUR6, PAB1, DNF1, RPH1, ECM32, ISC10, TOG1, EMP47,
RGD2, LAM5, MOB2, RPL22B, RIM15, GYP8, BUD27, FRS2, IES1, HXT10, SPB4, LOC1, SAD1, YFR006W, IOC3, CMK1, RPL29, IRC5, OSW7, SAP155, HXK1, RMR1, PDE1, GUS1, RTF1,
TAD1, HAP2, MTO1, SEC15, TAN1, YGL230C, EDC1, BOL2, NCS6, YIP4, MDS3, DSD1, RPS26A, TPN1, GTS1, ROK1, SUA5, ARI1, PEX14, ARO2, RPL9A, RRT6, FLC3, RPL1B, ITC1,
RPS2, GPG1, PRP43, SLD3, TAF6, NSA1, VPS73, RPL28, LSG1, TOS8, SCY1, DBP3, RPL7A, SGF73, PKP2, SDS23, RIM8, DST1, OCH1, PNC1, MIG1, RPL24A, RPL30, CGR1, GET1,
CKB1, ATE1, CDH1, ERP6, EFM5, PEX31, TFG2, PRP18, ECT1, STF2, SEC9, UGA1, THG1, YGR026W, RPS25A, IMO32, RPL26B, NQM1, FMP48, ADE6, COX18, SMD1, MRPL25, PEX8, PAC10,
SLX9, RPL11B, PIL1, CTT1, UTP22, DRN1, VAS1, TPC1, GTF1, NOP7, SHY1, SPT6, NUP57, UTP8, SYF2, YGR130C, PEX4, ENP2, RPL24B, GPC1, NSR1, TIF4631, MRPS35, PUS6, PSD2,
MSM1, PBP1, TDH3, SKI6, ELP2, YGR201C, TDA10, YGR210C, SLI1, RPS0A, NAS6, SPG1, YGR237C, GCN5, GND2, RAD2, BUD32, MES1, FOL2, HUA1, TAF1, CWC22, PXR1, UPA1, ZUO1,
MAL12, ARN1, EFM1, RPL8A, GUT1, GOS1, SNF6, OPI1, YHL017W, RPS20, ETP1, YAP3, STE20, MRP4, LAG1, RPL14B, OSH7, TCD1, GPA1, SOD2, TDA3, RPL27A, DIA4, ARD1, DED81,
RPS27B, ECM12, YHR022C, VMA16, DAP2, ERC1, PIH1, MSC7, BCD1, CIC1, MED6, SSZ1, RRP3, DYS1, ERG7, NOP10, OSH3, NMD2, IRE1, LRP1, SAM35, STE12, IPI1, RTC3, GAR1,
PAL2, GRE3, YPT35, TRR2, UBA4, APE4, MSH1, NSG1, WSS1, YCK1, SPS100, CHS7, CRP1, MRPL6, IMP3, PEX28, KEL1, TDA11, NMD3, ENO2, STB5, ERG9, EGD2, MDM31, NVJ1,
UTP9, RIX1, AIM18, AIM46, RPS4B, YHR217C, GUT2, RPL16A, SDP1, SLM1, SHQ1, DPH1, SGA1, UTP25, EFM4, YIL055C, RPL34B, RPB3, RPL2B, INP51, GAT4, GTT1, OPT1, PEX2, LAA1,
ACO2, YJL193W, RPS22A, MNN5, RBH1, RPL17B, SET2, ERG20, YJL163C, FMP33, PIR5, RPA34, SFH5, YAK1, RPB4, RPS21B, AIM23, GCD14, LSM1, MTC1, LSB6, SAP185, TPH3, RPC17, CYR1,
MPP10, TMA22, ILV3, TES1, RAD26, MLO127, URB2, UTR1, ISY1, RAD7, HIT1, PTK2, YAE1, NPA3, OPI3, ACF4, STE18, RPL43B, YJR096W, AIM25, SOD1, JHD2, RPS5, ENT3, MNS1,
TTI2, RPS4A, DAN4, PGU1, URA1, YRA2, STE6, LOS1, EAP1, PTK1, MIA40, DPH2, FAT3, LOT5, PRS1, RPL17A, TPO5, SNU114, EBP2, MRPL38, KKQ8, MRP49, TPK3, RPS27A, NNR2,
MCR1, RPC25, LTV1, RCI50, RRN3, SRP21, YKL107W, SEG2, YPF1, UTP11, MTC2, CWP2, YJU2, YJU3, YKL091C, CUE2, RRP14, TEF4, PSG1, AAN1, YKL070W, NUP100, FBA1, TOA2, NUP120,
TMA19, LPX2, TCD2, GPX1, SKA1, MAK11, SPT23, SWD2, URB1, UFD4, MRT4, RPL14A, BYE1, DID4, OSH6, ECM9, MEH1, RSC4, DBP7, GCN3, SAP190, DID2, CAF4, TRK2, RPS21A,
LAS1, OAF3, PAM17, ECM4, VPS501, TRZ1, RPF2, NUP133, PRP16, SRP40, PTR2, RPL40B, MLP1, YBT1, RPL8B, ENT4, PRP19, GRC3, RIX7, POM33, DPS1, SOF1, DRS1, NOC3, RLP24,
TEN1, GAT3, ADE16, RPL15A, YLR030W, YLR031W, RSC58, MLH2, PDC1, YLR046C, FRE8, RPS0B, ERG3, SHM2, RPL22A, FYV7, LAM6, RFU1, BUD20, RPL10, EMP46, GEP5, NYV1, REA1, AHP1,
MSL5, DIP2, ZRT2, STM1, YLR162W, SHH4, RPS31, DPH5, CBF5, TFS1, RPL37A, EMG1, PWP1, MSC3, UTP13, SYM1, CQD2, GSY2, RPS28B, NEJ1, YLR287C, COQ11, SFH1, RPL38, RPP0,
RPL26A, ADE13, RPS22B, ROM2, STP3, IKI3, RPS29A, DUS3, DUS4, RPL31B, UTP21, CDC73, CNA1, RPS1A, SIR3, RPL6B, FPR4, LEU3, FMP27, MSC1, RSC9, GTR1, NGL3, VAN1, DAT1,
CTK3, COQ5, PML39, URA5, NUP188, TSL1, VPS9, YML096W, UTP14, ALO1, YML082W, TDA9, WAR1, HMG1, FPR3, RPL6A, TCB3, ITT1, ERV41, RPS1B, SUR7, GAL80, PRP39, AMD1, USA1,
RPS18B, RPS17A, NSE5, APT1, SPT5, MRPL39, TRM12, GLO1, VRL1, PLB2, YMR013W-A, STB4, PEX12, RCH1, IMP2, MSN2, SUB1, ARA2, NUP116, ERB1, BUB2, SEN15, RNA14, AVO2, NAM7,
YMR085W, SEG1, PDL32, YMR090W, YMR099C, YKU80, MYO5, HFD1, EUC1, FOL3, YMR114C, ASC1, SHH3, ADE17, PKR1, EPO1, DLT1, ECM16, PSO2, CIN4, RPL13B, RPS16A, YIM1, NUP53, TPP1,
PAH1, CEP3, ALD3, EAR1, DDR48, RGM1, SSO2, MRPL24, ICY1, DML1, FSH2, UBP8, MTF1, RRP5, RPS10B, RPL20A, ZRC1, RKR1, GAD1, GTO3, GFD1, TIF11, SAP30, TMA23, URA10,
ZDS1, HAS1, TDA1, ATM1, PSE1, UPA2, GLC8, TGL3, SNO4, ERR3, YNL338W, RPD3, HXT14, PFS2, EMW1, SKP2, KRI1, YPT11, RPS19B, RPL18B, MID1, CAF40, POP3, ERG24, CAF120,
ALP1, LYP1, SIP3, FOL1, GIS2, CRS1, VPS75, ZWF1, NAR1, KEX2, YTP1, ELA1, ALG9, PEX17, VID27, SSB2, NNR1, GCR2, UBP10, IPI3, RHO5, RPS3, NOP13, MDG1, RIA1,
YGP1, ASI2, PGA1, INN1, RPC31, ALF1, YNL146W, MFA2, MPF1, YNL134C, FYV6, KRE33, ESBP6, NCS2, NOP15, YAF9, MET4, RAS2, PHO23, RPS7B, YPT53, YNL092W, IMP4, RPL16B, FKH2,
MTQ1, GCD10, NOP2, VAC7, SLM2, YNL046W, LAP2, FAP1, PUB1, HEF3, IDP3, HRB1, RLP7, DOM34, YNR021W, MPP6, ZNG1, ALG12, SOL1, DBP6, ZRG17, TRM112, LYS9, POP2, NOG2,
ESF2, HOL1, BIO5, BIO3, FRE4, PDR18, SPT20, PSF3, CTR9, NOP8, RRP40, ARG8, CDC33, RPL25, RPL18A, RRI2, MSN1, PAP2, PKH2, COQ3, TRM10, YPQ1, DUF1, PHM7, ATG34,
BRX1, DSC2, THP1, RIB2, CRT10, APM4, DDR2, RRT8, RPS15, RPP2A, MDM38, TSR4, TAT2, RCL1, RPB11, PHO80, RRP6, ALG6, DNL4, TSR3, SFM1, AHC1, HMS1, HIR2, WHI2,
VHS3, NOB1, SLD7, RPL3, GYP1, BUD21, TGL5, TCB1, TMA46, RKI1, RPS7A, NUP1, RAS1, TFC7, AZF1, RPO31, LEO1, EFT1, SFL1, MDM32, SPP2, RPB2, NFI1, SME1, MTR10,
PNS1, SEY1, RPS28A, GLN4, DCS2, SYC1, LAS17, SER1, YOR186W, MSB1, IES4, SPR1, THI72, MRM1, HIS3, NOC2, MGM1, STE4, RUD3, RFC1, STE13, WTM2, MGE1, RPL33B, DFR1,
PUS7, ENV9, OSW1, PAC1, VPH1, YTM1, RIM20, CAF20, RRP36, MPD1, YPK9, RPS10A, RRS1, YOR296W, SLY41, SNU66, RPL20B, HSH49, PRO2, ALA1, UBC11, RPA43, RPA190, REV1, PYK2,
PUT4, TFB6, MSC6, GDS1, CIR2, VTS1, PRT1, SCP1, RPS12, MRS6, GPB1, FRE3, HSP33, ERR1, ERR2, HSP32, FEX2, PLC1, DIM1, YPL264C, APM1, YPL257W, RPL36B, YPL247C, SRP68,
ENV7, VMA11, NEW1, GRE1, RPL1A, BMS1, NIP7, TPK2, ETL1, RPL7B, APL5, RTT10, TCO89, DAP1, REV3, ATG29, YPL162C, CDC60, TGS1, YPL150W, POC4, RPL33A, MKK2, UME1, SPP1,
RPL5, TAF14, TBF1, VPS30, DBP1, IDI1, YPL108W, SYH1, MSD1, ELP4, NOG1, RPS6A, ELP3, MOT1, RPL21B, GCR1, CWC27, TIM50, DIG1, VPS16, NOP4, MET31, EGD1, PMA2, SVL3,
TRM44, MET12, ECM23, CHL1, NCR1, LSP1, SNF8, HAA1, RPA135, TIF6, AGC1, YOP1, VMA13, RPL43A, THP3, NHP6A, TFB4, UBA3, OPY2, GRS2, ASA1, SUA7, YPR089W, TMH18, MRPL51,
RPL11A, FHL1, RPC40, DBF20, MRD1, RGC1, MRI1, THI22, AXL1, YPR127W, ANT1, SCD6, RPS23B, SPN1, RRP9, LOA1, TAZ1, NOC4, NCE102, NCA2, TIF3, MMS1, JIP5, BSP1, DPM1,
RPO26, AQY1, BDH2, BDH1, ECM1, GPB2, PEX22, CDC19, RBG1, FRT2, MAK16, ATS1, FUN30, DEP1, SPO7, EFB1, VPS8, TFC3, DFP2, YBL109W, SEA4, ECM21, RPL32, MAP2, RPL23A,
NUP170, ATG8, ILS1, SSA3, AAR2, KTI11, AST1, UBP13, SAS3, SEC17, YBL044W, FUI1, MRPL16, YBL028C, LSM2, NCL1, FUS3, UTP20, ECM15, RER2, UGA2, MNN2, KAP104, FUR4, OLA1,
CDS1, RKM3, RPL4A, TCM62, FMP23, RPS11B, REB1, YBR053C, YRO2, TRM7, TIP1, BAP2, RPG1, TEC1, RPL19A, IST2, TRL1, TAX4, ICS3, ARG2, YJL070C, DLS1, MRPL8, TIM54, MTR4,
RTT101, SDH9, GYP6, MHP1, HCA4, VPS53, YCL012C, LYS20, YER188C-A, YFL041W-A, MIN10, LSO2, YHR007C-A, LLP1, YLL006W-A, YLL066W-B, YLR466C-B, YMR175W-A, MIN3, YOL097W-A, YPL119C-A, YBL071C-B, YJL047C-A, MIN6

Microarray analysis - WT vs TF Deletion (indirect evidence; Lardenois 2015, PMID 25957495). Strain SK1. Condition: Grown in sporulation medium (SPII for 8 h) under standard conditions. Transcription factor gene deletion. Genes positively regulated (1384):
PHO3, PBY1, CYC8, LYS2, TKL2, GRS1, TPS1, ATG14, OPY1, BMT2, MAK5, SUP45, RTC2, YSW1, TBS1, RPB5, CNS1, ICS2, AMN1, IFA38, EXO5, POP7, PEX32, SMY2, FZO1,
RPS6B, RPS9B, RIM2, KTR4, BEM1, FTH1, AME1, NGR1, YBR220C, TDP1, MCX1, SLX1, ALG7, ENP1, HIS7, ARO4, SPO23, POP4, RGD1, MIC12, YPT10, TSC10, REI1, MRPL37, BIT2,
EFM2, UBX7, CHK1, RIF1, PAF1, MRPL27, HAB1, APE3, CHA1, PEX34, SPB1, GLK1, GFD2, RRP7, YCL021W-A, GBP2, SGF29, ILV6, STP22, CDC10, YCP4, SAT4, RBP95, SRD1, RIM1,
RPS14A, SNT1, ELO2, RRP43, PER1, RRT12, ACL1, CTR86, PWP2, BUD31, RSA4, SOL2, PAT1, SRB8, TUP1, YCR087C-A, MSH3, YCR099C, YDL241W, ADY3, PHO13, YPD1, HO, HBT1, FMP45,
YDL218W, PRR2, SHR3, NHP2, GLE1, RTN2, ACK1, TRM8, YDL186W, MRX19, AIT1, YDL177C, AIR2, UGA3, UGX2, SFA1, NRP1, STE7, CLB3, SAS10, NOP14, LDB17, RPO21, SCM3, SRF1,
YDL129W, VCX1, SNA4, UBP1, IWR1, YDL114W, YDL109C, ASM4, NDE2, SUB2, MRK1, MDH3, RXT3, BRE1, AHK1, PEX19, TSR1, MBP1, PSA1, LHP1, KNH1, MRP10, DBP10, PRP9, MPS1,
MRX9, DIA3, NOP1, APC11, NHP10, RMD1, RCR2, RAD57, DAD1, FAL1, SES1, PST2, EHD3, KRS1, YDR042C, NRG1, HEM12, MAK21, RRG1, FMP16, IPT1, STN1, RRP8, SSS1, RRP1,
RLI1, GIS1, ARX1, STE5, SPO71, TMS1, FOB1, MRX14, MRPL1, TMA64, VBA4, TRM1, KIN1, INO2, EKI1, GIR2, CPR1, RPA14, HOM2, SAC3, SSY1, ACL4, TRM82, SUP35, HMO1,
RSM24, NGG1, UBC1, RVB1, HST4, REF2, CAB5, CBS2, RAV2, COQ4, UME6, MSS4, UPC2, RAD9, SPR28, YDR222W, CRF1, SIR4, PCF11, LYS4, SNU56, PEX5, VHS1, YDR249C, DIN7,
PEX10, CIA1, DON1, RRP45, PHM6, DPP1, HRQ1, SRP101, SUR2, BFR2, RSC3, HNT2, SUM1, TFB1, HIM1, UTP4, YSP2, PEX3, GPI8, RQC1, YDR338C, FCF1, BCP1, TFC6, CDC40,
KEI1, DXO1, CTS2, BCS1, LSM6, ARO10, YRA1, COI1, RPP2B, EFT2, CIN10, RVS167, SAC7, SXM1, NCB2, DIT2, DIT1, RPB7, MRP20, DFM1, RRP17, RPL12B, NPL3, GPI19, THI74,
DOT1, YDR444W, ADA2, UTP6, GUK1, HEH2, TFB3, SPP41, RMT2, PKH3, UGO1, RPL27B, YDR476C, SNM1, PEX29, DIG2, RIB3, PKH1, IZH1, PUF6, LCD1, GNP1, EMI2, SPS2, SPS1,
HSP31, PAD1, AVT2, PCM1, SDD1, HAT2, POL5, TCA17, GLY1, GDA1, UTR4, ECM10, SNU13, YEL023C, URA3, TIM9, PXP1, NPP2, VAB2, YEA4, NOP16, NUG1, BIM1, SPC25, GPA2,
SMB1, KRE29, GLN3, YEN1, MXR1, SPO73, SAP1, FCY21, THO1, RRT13, RGI1, ARG56, ALD5, PTP3, SER3, UTP7, LDM1, SBH1, TRP2, IES5, SHC1, NUP157, MAM1, LSM4, SPR6,
SCS2, YCK3, NSA2, LCP5, SAK1, PMD1, PEA2, BEM2, BUR6, SPT2, PAB1, DNF1, ECM32, ISC10, YFL068W, YFL067W, EMP47, SEC53, FET5, YFL040W, YPT1, RPO41, MOB2, RIM15, GYP8,
BUD27, FRS2, GNA1, IES1, YFL012W, HXT10, SPB4, SAD1, YFR006W, DCV1, YFR012W-A, CMK1, GSY1, PES4, CDC14, RRT5, RPL29, CDC26, OSW7, RMD8, HXK1, PDE1, GUS1, RTF1, TAD1,
EMC4, YGL230C, BOL2, CLG1, VAM7, NCS6, YIP4, DSD1, RPS26A, TPN1, STR3, GTS1, YGL176C, ROK1, SPO74, SUA5, SUT1, RCK1, ARI1, PEX14, RPL9A, RRT6, FLC3, YGL138C, ITC1,
NAB2, GPG1, CDC20, SLD3, TAF6, NSA1, MLC1, RPL28, LSG1, TOS8, VPS45, NUP145, SCY1, MIY3, DBP3, RPL7A, RPB9, RIM8, PNC1, RPL30, CGR1, BIL2, PUF4, CDH1, PEX31,
STF2, SEC9, VMA7, DPC29, THG1, NQM1, YGR054W, SPR3, ADE6, COX18, SPT4, GID10, ENV11, UPF3, SMD1, MRPL25, PEX8, SLX9, CTT1, UTP22, DRN1, VAS1, ESP1, NOP7, CLB1,
YGR111W, SPT6, NUP57, UTP8, SYF2, YGR130C, PEX4, SKN1, NSR1, TIF4631, MRPS35, ATF2, TYS1, HIP1, SKI6, FYV8, ELP2, PCT1, TDA10, AMA1, KEL2, GCN5, GND2, RAD2, BUD32,
MES1, YGR266W, FOL2, YTA7, YGR273C, TAF1, PXR1, UPA1, EFM1, GUT1, WSC4, YHL026C, SNF6, OPI1, YHL017W, YHL012W, ETP1, STE20, LAG1, OSH7, GPA1, STP2, SOD2, TDA3, DIA4,
ARD1, DED81, YHR020W, ECM12, YHR022C, MAS2, THR1, VMA16, DAP2, RRM3, ERC1, BRL1, MSC7, BCD1, CIC1, MED6, GIC1, RPP1, SSZ1, RRP3, NOP10, NMD2, IRE1, LRP1, STE12,
IPI1, RTC3, GAR1, PAL2, TRR2, APE4, DMA1, ORC6, SET1, NDT80, FUR1, NSG1, WSS1, YCK1, CHS7, CRP1, IMP3, PEX28, MTC6, SPO12, LAM1, KEL1, SOL3, CDC23, THP2,
NMD3, STB5, SVP26, GND1, SSP1, PFS1, EGD2, MDM31, NVJ1, UTP9, RIX1, AIM18, AIM46, RPS4B, SCH9, SKN7, GUT2, SDP1, COX5B, SHQ1, DPH1, XBP1, SGA1, BMT5, AIR1,
GAT4, GTT1, IMA5, OPT1, PEX2, LAA1, ACO2, PHO90, MNN5, RBH1, SET2, ERG20, JJJ2, FMP33, PIR5, CIS3, RPA34, IDS2, SFH5, RPB4, MRS3, GCD14, MTC1, UTP10, SAP185,
TPH3, MPP10, TMA22, ESS1, RAD26, HUL4, MLO127, UTR1, RAD7, HIT1, YJR056C, MNN14, RPA12, YAE1, LIA1, NPA3, GRR1, YJR096W, SOD1, LIH1, YMR1, JHD2, RSF2, TTI2, RPS4A,
DAN4, MPH3, SAC1, LOS1, PTK1, CNB1, FAT3, MTR2, LOT5, PRS1, RPL17A, LST4, TPO5, SNU114, EBP2, MRPL38, KKQ8, MRP49, TPK3, RPC25, LTV1, RCI50, PGM1, SRP21, OAC1,
YKL107W, SEG2, GFA1, YPF1, UTP11, MTC2, CWP2, CWP1, YJU3, YKL091C, DHR2, PSG1, NUP100, TOA2, NUP120, TMA19, LPX2, PHD1, SPC42, UGP1, IXR1, MAE1, GPX1, SKA1, SWD2,
URB1, MRT4, RPL14A, AUR1, PAP1, OSH6, ECM9, MEH1, RSC4, YKR015C, IRS4, SAP190, TRK2, RPS21A, GLG1, LAS1, OAF3, CCP1, ECM4, VPS501, TRZ1, RPF2, NUP133, HBS1, MRPL20,
TGL4, SRP40, PTR2, MLP1, PCK1, BAS1, SKG1, FLO10, PRP19, RIX7, YLL032C, GPI13, FRA1, HIF1, DPS1, YEH1, SOF1, DRS1, SPO75, ORC3, SSK1, RLP24, TEN1, YLR012C, GAT3,
BRE2, AAT2, RPL15A, YLR030W, YLR031W, MLH2, STU2, MLO50, FCF2, OSW2, SPT8, ERG3, FYV7, LAM6, RFU1, BUD20, EMP46, EMP70, RAX2, GEP5, NYV1, REA1, AHP1, DIP2, ZRT2,
STM1, SHH4, CBF5, YLR177W, EMG1, NMT1, PWP1, NOP56, HMX1, PNP1, CLB4, CRR1, MSC3, CCC1, UTP13, ADY4, ECM22, CDC42, FAR10, MAP1, CDD1, ERF2, SYM1, GSY2, NEJ1,
PDR8, CMG1, NNT1, COQ11, CDA1, CDA2, CDC3, SFH1, SPO77, GAS2, BUD8, ILV5, RPS22B, MDM30, ROM2, ELO3, VID22, STP3, CSR1, IKI3, DUS4, RPL31B, UTP21, CDC73, TSR2,
FPR4, LEU3, RSC9, GTR1, YML119W, NGL3, NAB6, VAN1, DAT1, CTK3, BUL2, SEC65, NUP188, TSL1, VPS9, UTP14, RPM2, YML082W, TDA9, DUS1, FPR3, TCB3, SMA2, MFT1, IMD4,
SUR7, GAL80, PRM6, PRP39, AMD1, YML6, NSE5, APT1, CVM2, SPT5, GLO1, CDC5, PLB2, SPO20, STB4, PEX12, MSN2, ARA2, IOC4, NUP116, ERB1, BUB2, TVP18, ABF2, SEC14,
NAM7, YMR084W, YMR085W, SEG1, YMR090W, UTP15, YMR099C, YKU80, MYO5, YMR114C, SHH3, PKR1, EPO1, DLT1, ECM16, POM152, RRB1, TIF34, YIM1, NUP53, MRPS8, MSS11, ALD2, EAR1, DDR48,
RGM1, SSO2, MRPL24, ICY1, DML1, GUA1, FSH2, RRP5, FUS2, RNT1, RPL20A, ZRC1, ADG3, RKR1, GAD1, GTO3, MLO1, GFD1, TIF11, RSN1, TMA23, SCS7, FCP1, GPI12, AEP2,
HAS1, TDA1, DYN3, PSE1, UPA2, GLC8, TGL3, DIA1, SNO4, ERR3, PFA3, HXT14, PFS2, EMW1, MCK1, YPT11, RPL18B, RIM21, MID1, CAF40, POP3, ERG24, CAF120, ALP1, LYP1,
SIP3, FOL1, GIS2, RPA49, SLA2, NAR1, KEX2, YTP1, ELA1, JJJ1, CNM67, ATG4, ALG9, PPN2, RAP1, VID27, SSB2, SPS18, GCR2, WHI3, SLZ1, IPI3, RPS3, NOP13, MDG1,
APC1, PSD1, RIA1, ASI2, CUZ1, YCK2, INN1, MFA2, YNL134C, FYV6, NAF1, DCP2, DMA2, RPC19, DBP2, NOP15, MET4, RAS2, RPS7B, YNL095C, YNL092W, SAL1, APJ1, IMP4, TOM7,
FKH2, GCD10, NOP2, ARP5, VAC7, MSG5, SLM2, YNL046W, LAP2, YIP3, BDP1, YNL034W, YNL033W, KTR5, RCM1, HDA1, YNL019C, HEF3, RLP7, ATG3, LRO1, YNR014W, SEC12, ZNG1, ALG12,
SOL1, ZRG17, MRX15, COQ2, POP2, NOG2, HOL1, BIO4, BIO3, PUL3, PDR18, HXT17, PSF3, CTR9, NOP8, RRP40, ARG8, CDC33, MED7, TRM11, MSN1, PAP2, ITR2, PKH2, YPQ1,
SPO21, PHM7, CRT10, PRS5, DDR2, SPE2, RRT8, LDS2, YOL029C, MDM38, YOL024W, IRC10, YOL014W, RCL1, RPB11, RRP6, ALG6, UTP23, TIR2, PET127, SFM1, HST3, HMS1, EXO1, HIR2,
WHI2, SLD7, RPL3, ALG8, VPS5, GYP1, SGO1, BUD21, TGL5, WHI5, TCB1, VPS21, TMA46, RKI1, RPS7A, NUP1, KTR1, RAS1, VAM3, RGS2, AZF1, LEO1, EFT1, BAG7, SFL1,
PNO1, RPB2, ATG40, NFI1, SME1, PNS1, SEY1, GLN4, DCS2, SYC1, DCI1, LAS17, SER1, YOR186W, TUF1, MSB1, SPR1, MRM1, HIS3, NOC2, RPB10, MGM1, STE4, SAS5, SPR2,
RUD3, MGE1, RPL33B, HES1, SSP2, PUS7, ENV9, APC5, CLP1, TUM1, OSW1, DSE3, HRK1, VPH1, YTM1, TPO4, CAF20, YOR283W, RDL1, RRP36, MPD1, SNF2, YPK9, TIM18, MUM3,
RAX1, ISW2, RRG7, SLY41, SNU66, NOP58, SPS4, PRO2, SNC2, ALA1, YOR338W, UBC11, RPA43, RPA190, REV1, PYK2, TFB6, MSC6, GDS1, VTS1, PRT1, YOR365C, SCP1, RPS12, MRS6,
NDD1, ATF1, HSP33, ERR1, ERR2, HSP32, PBI1, KAR9, DIM1, APM1, THI21, BBP1, HFI1, SUI3, VMA11, NSL1, USV1, NEW1, BMS1, NIP7, TYW1, HRR25, TPK2, ETL1, RPL7B,
APL5, RTT10, CBC2, DAP1, REV3, CDC60, PET20, TGS1, NOP53, MKK2, UME1, SPP1, RPL5, SPO19, TBF1, NAN1, MRP51, IDI1, PEX25, ELP4, NOG1, RPS6A, MOT1, CWC27, ALD6,
MFM1, KTR6, DIG1, ELC1, VPS16, NOP4, SSN3, MET31, EGD1, PMA2, SRL4, TRM44, SMA1, ECM23, RRP12, AEP3, LSP1, HAA1, YPR027C, YOP1, APL4, ARP7, THP3, NHP6A, SMK1,
OPY2, YPR078C, MRL1, GRS2, ASA1, YPR089W, MRPL51, SNT309, RPL11A, FHL1, RPC40, DBF20, MRD1, PIS1, RGC1, AXL1, LOA1, TAZ1, NOC4, NCE102, MAY24, GPH1, SGV1, TIF3, MMS1,
BSP1, DPM1, RPO26, OPT2, BDH2, BDH1, ECM1, PEX22, SPC72, RBG1, POP5, FRT2, SAW1, DRS2, MAK16, FUN26, LDS1, EFB1, VPS8, TFC3, ERP1, SWD1, KTD1, DFP2, RTG3,
ECM21, MRX3, RPL23A, CDC27, NUP170, ILS1, KTI11, AST1, SAS3, PIN4, SEC17, FUI1, URA7, MRPL16, RIB1, LSM2, LAA2, UTP20, UGA2, GRX7, MNN2, CPP1, OLA1, CDS1, RKM3,
GIP1, REB1, RFS1, CNM1, ECM2, NRG2, TIP1, BAP2, TAT1, YBR071W, ECM8, TEC1, IST2, TRL1, UTP18, DLS1, COA3, MTR4, GYP6, YJL043W, MHP1, LOH1, IRC18, HCA4, YCL012C,
CSH1, LYS20, MIN10, YGR109W-B, YGR109W-A, LSO2, YIL080W, YIL082W-A, YMR175W-A, MIN3, YNL277W-A, MIP6, YPL038W-A, YBL008W-A, MIN6, YER190C-B, YBL113W-A, YDR545C-A, YEL077W-A, YGR296C-B, YHL050W-A, YHR219C-A, YIL177W-A, YIL082W, YJL225W-A,
YLL067W-A, YLL066W-A, YLR466C-A, YLR467C-A, YML133W-B, YNL339W-B, YOR396C-A, YPL283W-B, YPR204C-A

Microarray analysis - WT vs TF Deletion (indirect evidence; Lardenois 2015, PMID 25957495). Strain SK1. Condition: Grown in rich media with glucose (YPD) under standard conditions. Transcription factor gene deletion. Genes negatively regulated (518):
PHO3, SND3, LYS2, TKL2, MEC1, RTC2, YBR184W, PCH2, FTH1, PYC2, OM14, HIS7, ARO4, RIB5, CTP1, SUL1, COS2, PRD1, PDI1, RRP7, HIS4, HBN1, FRM2, AGP1, LEU2,
NFS1, ILV6, ADY2, PGK1, THR4, YIH1, ADH7, COS7, SOR2, ADY3, UGA4, GGC1, MRX19, DLD1, MSH5, PMT1, PMT5, MCH1, MRP10, GAL3, MLG1, CPP3, ARO3, TPI1, PST1,
UBC5, RPS13, TFB5, AFR1, TVP15, ALT2, ARO1, HOM2, DON1, MTH1, ZIP1, OMS1, HIM1, TRP4, PHO92, MRP20, SNX41, ECM11, TSA2, PHO8, PAC11, GMC1, EUG1, SNA2, FIT1,
DLD3, HPA3, PRB1, SOM1, SDD1, MEI4, HOM3, HIS1, HMF1, PET117, ARG56, SER3, ILV1, MET6, AIM11, LSM5, YER152C, OXA1, DMC1, SNO3, SNZ3, CAF16, GAT1, LPD1, MSH4,
IGD1, YFR018C, PES4, MET10, BNA6, KGD4, VEL1, HXK2, RMR1, ZIP2, ADE57, SDT1, ARO8, STR3, MND1, ATG1, LYS5, SCS3, MET13, ARO5, VPS73, MF(ALPHA)2, YGL081W, PYC1, VIR1,
HOP2, TRP5, PEX31, MSP1, ACB1, MCO32, FHN1, ECL1, MRPS35, YCH1, ADE3, AMA1, YHB1, LSC2, GND2, ERV29, COS8, RIM4, SPO11, SPO13, ARG4, DAP2, YHI9, FYV4, PCL5,
SAE3, YHR112C, COX23, CIA2, EPT1, SPO16, REC104, FMO1, SMN1, BAT1, NIT1, SUC2, SMU2, POT1, AIM20, COA1, UBP7, RRD1, VPR1, ESL1, SLN1, ATG32, PAN6, NDC80, CCT2,
AXL2, TMA108, OM45, VHS2, FLX1, RPL16A, CSM2, ASG1, TAO3, MET18, STH1, KGD1, AYR1, SIM1, POG1, QDR2, RPI1, RHO3, HIS5, POR2, HOS4, COX5B, SEC24, YIL108W, MOB1,
SLM1, SHQ1, FMC1, FYV10, PRK1, LYS12, RSM25, YIL092W, ICE2, AVT7, KTR7, SDS3, CAB2, THS1, RCI37, SEC28, RPN2, SER33, SPO22, HOP1, PCI8, MAM33, SEC6, YIL067C, RNR3,
FIS1, ARC15, SNP1, GPP1, PCL7, NEO1, SYG1, MET30, PIG2, AGE2, CBR1, PKP1, GVP36, APQ12, TED1, NOT3, CST6, CKA1, CAP2, BCY1, ULP2, SSM4, EMC5, IRR1, ATG45,
YKE4, TIM44, RPB3, RPL2B, BAR1, YIL014C-A, MNT3, TIR3, DOT5, EST3, FAA3, URM1, NAS2, YIA6, EPS1, BET1, CFD1, INP51, YIL001W, SGN1, MPH1, AIM21, DJP1, IST3, PAN1,
PRI1, MSL1, DSN1, STS1, SQT1, RPR2, YIR016W, MET28, MRS1, SEC11, DAL81, INA22, MND2, YVH1, DAL1, DAL2, DCG1, MGA2, LYS1, IRC24, HYR1, GTT1, YPS6, ACO2, FAR1,
INO1, SNA3, IME2, GSM1, MEF2, BBC1, BNA1, HUL4, OSM1, CDC8, MNN14, OPI3, MOG1, BNA2, AIM24, SFC1, CPA2, MET5, YJR149W, SOR1, COS5, COS9, SRY1, JEN1, URA1,
TRP3, MIA40, MRPL38, MCD4, GPM1, SDH1, MRPL31, OAC1, MBR1, SRX1, MDH1, LHS1, OSI1, YNK1, BLI1, MDM35, PUT3, YKR005C, FOX2, MRS4, MET1, ECM4, MTD1, RNP1, UBI4,
COX17, THI73, UBR2, NFG1, SHM2, GAL2, SUL2, NYV1, APC9, YLR126C, MAS1, QRI5, SSP120, RED1, COQ11, MET17, MRPL15, CDC3, REC102, DIC1, RPS22B, CAR2, MRPL4, GMC2, HMG2,
COS3, VAN1, CUE4, AIM33, AIM32, CAT2, TSA1, MRPL39, YET2, AAC1, ARG7, SNZ1, SRT1, ASC1, ADE17, SAS2, REC114, LDO45, LDO16, IMP1, ALD2, SCJ1, GPI12, PRC1, ADE4,
FKS3, ERR3, SNO2, SNZ2, VNX1, BXI1, MET2, BSC4, LAP3, ADE12, MRX7, SLZ1, YNL194C, CUZ1, NRK1, ESBP6, MRP35, INP52, LEU4, SWS2, TOM7, YNL058C, POR1, PBI2, SPO1,
CIT1, MRPL50, RSM19, LYS9, RIB4, YOL131W, NDJ1, IZH4, PHM7, ATP19, MET22, ARG1, MSE1, YSP3, AUS1, RTS2, YVC1, OST2, GCY1, ADE2, ORT1, GAC1, SER1, SPR1, BFR1,
MRM1, STE4, ODC2, ISU2, SFG1, YOR338W, UBC11, MEK1, HAP5, ERR1, ERR2, ATP15, YAH1, ATG41, YIG1, MLH3, PXA1, ODC1, MEI5, DBP1, CAR1, RPS9A, LEE1, SUV3, IRC15,
ICL2, REC8, YPR027C, YMC1, TMH18, ASN1, YPR147C, GPH1, MET16, AQY1, ACS1, ECM21, ATG8, PRX1, FUI1, RIB1, HEK2, PET9, ACH1, FMT1, GAL7, GAL10, GAL1, FUR4, EDS1,
PDX3, SCO1, ZTA1, YBR062C, SIP4, ARG3, SCP160, ARG2, YJL068C, BNA3, COQ21, YCL012C, LYS20, DPI8, LSO1, LYS21, YPL119C-A, SPO24

Microarray analysis - WT vs TF Deletion (indirect evidence; Lardenois 2015, PMID 25957495). Strain SK1. Condition: Grown in rich media with acetate (YPA) under standard conditions. Transcription factor gene deletion. Genes negatively regulated (705):
PHO5, PBY1, YBR096W, AIM3, MUD1, CKS1, MEC1, YSW1, SSE2, NPL4, UMP1, PCH2, MSI1, DER1, LDH1, SWC5, PBP2, POP4, DPB3, PHO89, COS2, GEX1, PRD1, KAR4, PDI1,
ATG22, YCL021W-A, NFS1, ADY2, ADP1, FEN2, RBK1, TVS1, SSK22, TRX3, CSM1, CDC50, YCR102C, ADH7, COS7, ADY3, MFG1, PTP1, SHS1, UGA4, YDL199C, NUS1, PAR32, DHH1, MSH5,
RPN5, CDC53, CDC48, HNT1, YDL114W, QRI1, DUN1, BUG1, NUR1, MCH1, SIT4, NPC2, CDC7, GRX6, APC11, RPT2, YRB1, GAL3, PSF1, MLG1, DBF4, CDC34, PST1, YOS9, UBC5,
LCB2, SED1, AFR1, ILT1, TMA64, APC4, MRX16, CPR1, SEC5, CDC37, SCC2, HST4, VPS64, SPC19, MSC2, ADR1, RTN1, PRP42, BTT1, SWM1, TLD1, RNH202, ZIP1, RTT103, DPL1,
PMT7, YFT2, SKP1, SBE2, SPC110, EAF1, FRQ1, PHO92, RPT3, HKR1, RPN9, ECM11, PHO8, VPS60, PAC11, GMC1, RBA50, HSP31, SIT1, AVT2, PRB1, PCM1, SDD1, FRD1, RAD23,
GCN4, PMI40, FMP52, YER010C, TIR1, PRE1, RPN3, MEI4, VTC1, YOS1, SER3, GET2, PUP3, RAD51, UBC6, SSA4, MAM1, BOI2, GDI1, MAG1, UBP5, SCC4, BCK2, DMC1, TUB2,
BST1, EPL1, CDC4, SMC1, MSH4, RPN11, UBP6, YFR012W-A, AIP5, YFR018C, ATG18, PES4, CNN1, PRE4, RPN12, YGL262W, YPS5, YGL258W-A, VEL1, HFM1, DOC1, CSE1, POX1, KEX1, IME4,
BUD13, YRB30, RAD54, YGL159W, HUL5, PCL10, SNT2, SOH1, MAD1, YGL081W, ALG2, RPT6, VIR1, HOP2, PDR1, SCL1, PEX31, MCY1, SNU71, YGR016W, YGR026W, GSC2, YGR035C, ACB1, UFD1,
ERG25, PDC6, ASK10, PRE9, LSB1, BTN2, THI4, RTS3, CRH1, YPP1, RTA1, AMA1, YGR226C, YAP1802, BRF1, PUP2, SAY1, SCW4, BGL2, DFP4, SBP1, ECM29, YHL026C, RIM4, SPO11,
MCO14, YHL017W, YHL012W, GPA1, SPO13, RPN1, SLT2, NEL1, SAE3, KSP1, ERP5, YHR131C, SPL2, SPO16, REC104, YAP1801, SSP1, RPN10, SMN1, CRG1, PAU14, CSS1, SMU2, POT1, UBP7,
RRD1, MLP2, SLN1, SSL2, TMA108, VHS2, CSM2, TAO3, MET18, STH1, AYR1, POG1, PRM5, NUP159, SEC24, YIL108W, FYV10, PRK1, YIL092W, ICE2, KTR7, CAB2, SEC28, RPN2, SER33,
SPO22, HOP1, PCI8, SEC6, YIL067C, RNR3, YRB2, ARC15, RGI2, NEO1, SYG1, MET30, PIG2, GVP36, APQ12, TED1, CKA1, CAP2, BCY1, ULP2, SSM4, EMC5, IRR1, ATG45, BAR1,
YIL014C-A, MNT3, TIR3, DOT5, EST3, URM1, NAS2, EPS1, BET1, CFD1, DJP1, PAN1, EGH1, PRI1, MSL1, DSN1, MET28, SEC11, MND2, DAL1, MGA2, IRC24, HYR1, PAU1, RCY1,
ATG27, KRE9, RFA3, ASG7, PIR5, SSY5, INO1, YJL118W, IME2, CHS6, RRN7, VTC4, CCT8, OST1, PRE3, SPC1, REC107, LSM8, HUL4, OSM1, RAD7, ARP3, CDC11, EAF6, EMC2,
BIR1, IME1, YUH1, TDA4, STE24, VPS70, SGM1, COS5, MCH2, COS9, URA1, YKT6, CNB1, SPE1, NNK1, RPT1, YPK1, DGR2, SBA1, PRR1, GFA1, CAB3, SRX1, YKL063C, ANR2,
DCW1, TUL1, PUT3, YKR005C, FOX2, YKR018C, UTH1, PLN1, KTR2, TFA2, PXL1, SRL3, GEX2, PAU18, AYT1, GTT2, YLL054C, LDB18, RNP1, UBI4, TPO1, COX19, YEH1, NSE1, BRE2,
UBR2, SNF7, YLR031W, AFB1, MLO50, EMA19, OSW2, MNL2, GAL2, GIS3, KIN2, ICT1, MIM2, APC9, REX3, YLR108C, YPS1, YLR126C, PDC5, SLX4, NHA1, SMD3, PCD1, SEC10, TAG1,
SKG3, PEX13, NCW2, PNP1, CLB4, CRR1, CDC123, UCC1, THI7, CSC1, IRC20, LCB5, RED1, NEJ1, BOP2, SMD2, RSO55, MEC3, YLR297W, YHC1, CDA1, CDA2, CDC3, NKP2, PEX30,
REC102, MID2, GAS2, ORM2, LUG1, BUD8, ATG33, VPS38, DCR2, STE11, REH1, CCW14, VIP1, PUN1, YLR415C, MAG2, ATG23, DIF1, CAR2, LSM3, ECM7, NGK1, HMG2, PAU4, COS3,
ERG13, PHO84, CAC2, CUE4, PRE8, UFO1, TUB1, YML083C, POB3, HUG1, SML1, CMP2, RRN11, CAT2, RAD52, PPZ1, ANY1, CSI1, MIH1, FAR3, BUB2, UBX4, NAT4, ABF2, PDS5,
MUB1, SRT1, ASI1, NCW1, EPO1, SAS2, JLP2, LDO45, LDO16, ADD37, SGS1, SPG5, VTI1, ROT1, HFA1, ORA1, DFG5, ADG3, FAA4, DSK2, GSR1, LCB1, FKS3, PRE5, ABH1,
RFA2, BXI1, MSB3, BOR1, BSC4, PIK1, POL2, ORC5, RAD50, ZWF1, LAP3, SQS1, MRX7, MER1, YNL208W, RTT106, SPS19, SLZ1, SKO1, YNL165W, IBD2, CUZ1, PGA2, MFA2, NMA111,
INP52, AVT4, YNL092W, RHO2, TOP2, PMS1, EOS1, MLF3, BCL1, SPO1, PET8, ARE2, YNR061C, YNR065C, PDR18, PAU6, PAU20, CSS3, ZPS1, PFK27, GAS4, YOL131W, YGK3, PTH4, MSB4,
NDJ1, ITR2, MPD2, ATG34, NBA1, RTG1, MAM3, PRE6, YOL036W, GAS5, MIM1, ESC8, YSP3, BUB3, STI1, EXO1, LPL1, MSA1, UFE1, DIA2, LPX1, OST3, VPS21, PTC5, CRC1,
RPT5, PFY1, LSC1, PDR5, PUP1, ALE1, DCI1, SPR1, SLK19, STE4, ISU2, MKK1, SSP2, RPT4, RPN8, MBF1, SNC2, YOR338W, MEK1, SNX3, PRE10, YOR365C, PBI1, GYP5, HSP82,
THI6, IPL1, RKM1, YIG1, MRN1, OYE3, BEM4, PEP4, RRD2, PPT2, PXA1, FRK1, SPC29, MEI5, YPL113C, PEX25, CAR1, GDE1, EEB1, RLM1, MUK1, BTS1, SRL4, SMA1, SWI1,
HST2, HAL1, REC8, DSS4, YPR027C, SRO7, MCM16, LEC1, PRE2, RPN7, CLB5, AXL1, PIN3, KRE6, CSA1, AQY1, ACS1, SSA3, PRX1, KIP1, SKT5, MOH1, PSY4, FUI1, PRE7,
STU1, HEK2, RRN6, DSF2, GAL7, GAL10, GAL1, CHS3, ETR1, FAT1, CST26, MUM2, TSC3, YBR062C, NRG2, HSP26, RDH54, ECM8, SIP4, IML2, SMC3, YHC3, IKS1, IRC18, SNX4,
MAD2, TYC1, EGO2, YIL046W-A, YLR342W-A

Microarray analysis - WT vs TF Deletion (indirect evidence; Lardenois 2015, PMID 25957495). Strain SK1. Condition: Grown in rich media with glucose (YPD) under standard conditions. Transcription factor gene deletion. Genes positively regulated (724):
VPS15, MMS4, OPY1, SHE3, HSL7, YBR137W, SUP45, TBS1, UBS1, TAF5, AME1, NGR1, HPC2, YBP1, ATG12, YBR242W, DUT1, TRS20, TAE1, TSC10, BIT2, EFM2, PPS1, APM3, SNF5,
HMLALPHA2, KRR1, KCC4, GBP2, YCL002C, RBP95, SRD1, RIM1, BPH1, MATALPHA2, TAF2, BUD23, ARE1, ACL1, PWP2, SRB8, YCR087C-A, HMRA2, YPD1, YDL218W, GLE1, YDL186W, GID12, NRP1, FAP7,
ENT1, CCT4, BPL1, RPO21, RGT2, TRM3, DUN1, VAM6, TSR1, LHP1, PRP11, SIR2, PUS9, DBP10, PRP9, OSH2, NOP1, APC11, PTC1, MCD1, RMD1, RCR2, NSI1, VPS54, RAD28,
AIM7, RRP8, SPO71, FOB1, TRM1, RGP1, MKC7, EKI1, NUM1, ENT5, SAC3, SUP35, HMO1, UPS3, REF2, CAB5, UME6, CPP2, GCD6, RAD9, CRF1, PCF11, HEL2, RRP45, GCN2,
MGP12, SRP101, CFT1, TFB1, MCM21, SWA2, YSP2, FCF1, SPC110, BCP1, MOR1, KEI1, YRA1, SXM1, UTP5, TRS120, SIZ1, DOT1, HEH2, PFA5, SPP41, RMT2, VPS72, LCD1, PAD1,
VMA8, GTA1, RAD23, ECM10, SNU13, URA3, MIT1, SEC3, HEM14, BIM1, SPC25, GPA2, GCD11, FIR1, YEN1, ERG28, ACA1, TPA1, FCY22, RNR1, TSC11, SHC1, PRS2, NUP157, GLE2,
KAP123, SPR6, SPT15, PEA2, MYG1, BUR6, SPT2, CHD1, RPH1, BRR2, GRX4, ECM32, FAU1, YER186C, TUB2, GYP8, BUD27, BLM10, SPB4, SAD1, YFR006W, IOC3, CDC14, SMC2, QCR6,
IRC5, DUG1, IRC7, COS12, ADH4, ZRT1, RAI1, RTF1, TAD1, KAP114, CSE1, SEC15, VAM7, MDS3, XRN1, RAD54, CDC43, TIP20, ROG1, YGL140C, COQ8, SNF4, SLD3, YGK1, PAN2,
SPC105, NUP145, LCL3, SCY1, DUO1, RAD6, PRM8, KAP122, ERG26, CUL3, THG1, TIM21, SCM4, ADE6, DRN1, ESP1, TEL2, SRB5, DAM1, NUP57, ENP2, RSR1, CYS4, GTR2, ERG1,
ATF2, RNR4, SKI6, ELP2, YGR210C, RPS0A, TOS2, HSV2, PHO81, SPG1, GCN5, BUD32, MES1, YTA7, SLH1, TAF1, CWC22, ZUO1, MYO1, RRM3, ERC1, CIC1, GIC1, SSZ1, NOP10,
OSH3, QNS1, YNG2, DMA1, ORC6, FUR1, YCK1, IMP3, SOL3, DNA2, PRP8, NMD3, STB5, RGD3, IKI1, ERG9, EGD2, RIX1, SKN7, VTH1, VTH2, IMA5, LAA1, YJL206C, RCY1,
UBP12, RPS14B, RPL17B, IDS2, RPB4, TRK1, LSM1, PHO86, LSB6, SAP185, BCK1, YJL027C, RNR2, PET130, CYR1, APL1, REC107, URB2, NUP85, TAH11, APS2, RPA12, CCT5, LIA1, CDC11,
GRR1, ABM1, YJR124C, EFM3, TTI2, IML1, HIR3, BAT2, FRE2, YRA2, LOS1, PEX1, DPH2, PXA2, FAT3, SNU114, EBP2, TPK3, DBR1, APL2, PGM1, RAD27, YJU3, BUD2, STB6,
SPC42, IXR1, TFA1, MAK11, RAM2, PRP40, MRT4, LAC1, PAP1, IRS4, VPS51, ALY1, DBP7, SAP190, SET3, SPO14, DID2, KAE1, TRK2, YSR3, DYN1, TRM2, UTP30, RPF2, NUP133,
DAD2, PRP16, PTR2, MLP1, YCT1, ENT4, RIX7, IRC19, YLL032C, GPI13, EMC6, ORC3, SFI1, CMS1, SSL1, RLP24, TEN1, PPR1, MEU1, POM34, SDO1, RAD5, TRX1, SPT8, ERG3,
SND2, FYV7, RGR1, GEP5, ERG27, CDC45, REA1, YLR125W, ZRT2, NHA1, SWI6, EMG1, PWP1, PNP1, CDC123, ADY4, EST1, MAP1, ERF2, NDL1, HAP1, YCS4, NNT1, YLR287C, STT4,
SFH1, CWC24, RSC2, PSY3, SMC6, IKI3, STE23, VPS33, AFG2, SKI2, BDF1, VIP1, DCK1, SPP382, CNA1, TSR2, ECM30, SST2, PDP3, RSC9, TUB3, TAF8, BUL2, ARG81, UTP14,
YML082W, TDA9, DUS1, HMG1, TCB3, SMA2, PIF1, OGG1, SUR7, GAL80, GSF2, RAD52, NSE5, APT1, CVM2, SPT5, GIS4, TRM12, YPT7, AIM34, PLB2, ADI1, BUD22, ERG5, ARP9,

Systematic name: YDR207C
Product: DNA-binding transcriptional regulator UME6
